Proposed reaction pathway for the generation of (Z)-vinylboranes and ultimately (Z)-allylic alcohols
PMC2771647
